Reaction: diphosphate + (+)-beta-selinene = (2E,6E)-farnesyl diphosphate
Mass and charge balanced.
Compounds:
- diphosphate (MNXM11; chebi:33019), HO7P2, charge -3, SMILES [H]OP(=O)([O-])OP(=O)([O-])[O-]
- (+)-beta-selinene (MNXM731532; chebi:10443), C15H24, charge 0, SMILES C=C(C)[C@@H]1CC[C@@]2(C)CCCC(=C)[C@@H]2C1
- (2E,6E)-farnesyl diphosphate (MNXM1363833; chebi:175763), C15H25O7P2, charge -3, SMILES CC(C)=CCC/C(C)=C/CC/C(C)=C/COP(=O)([O-])OP(=O)([O-])[O-]

The same reaction in each source database:
- KEGG: trans,trans-Farnesyl diphosphate <=> beta-Selinene + Diphosphate
- MetaCyc: (2E,6E)-farnesyl diphosphate => beta-selinene + diphosphate
- Rhea: (2E,6E)-farnesyl diphosphate = (+)-beta-selinene + diphosphate
- ModelSEED: Farnesyldiphosphate = PPi + H+ + beta-Selinene

Names: (2E,6E)-farnesyl-diphosphate diphosphate-lyase (beta-selinene-forming); (2E,6E)-Farnesyl-diphosphate diphosphate-lyase (beta-selinene-forming); (beta-selinene-forming); R08546; beta-selinene cyclase; alpha-selinene synthase
EC numbers: 4.2.3.198 (alpha-selinene synthase); 4.2.3.66 (beta-selinene cyclase)
Source identifiers: KEGG R08546, MetaCyc RXN-10685, Rhea 29483, ModelSEED rxn12187
MetaNetX MNXR112087
